Relations between molecules in a Homo sapiens pathway from PANTHER.
The pairs below are inferred automatically from reactions and complexes. Any citations are for those, not for the pair itself.

GTP(4-) affects PDPK1, PIK3CA, PIK3CB.
AKT1 changes the state of CASP9 [PMID 9812896, 16985072, 18840507, 21655183, 25063029, 25094029 and 1 more]; FOXO1 [PMID 10102273, 10358075, 10358076, 11030146, 11237865, 11311120 and 96 more]; FOXO3 [PMID 10102273, 10358075, 10910908, 10995739, 11154281, 11875118 and 90 more]; FOXO4 [PMID 10102273, 10217147, 10358075, 11313479, 11896584, 12857750 and 26 more]; GSK3B [PMID 7980435, 8524413, 8985174, 9478990, 9582355, 9712142 and 361 more]; NOS3 [PMID 10376602, 10376603, 10671564, 10908731, 11029403, 11044445 and 113 more].
Each of AKT2, AKT3 changes the state of CASP9 [PMID 9812896]; NOS3.
PDPK1 changes the state of AKT1 [PMID 7637810, 8524413, 8617294, 8978681, 9065430, 9094314 and 1405 more]; AKT2 [PMID 7637810, 8524413, 8978681, 9065430, 9094314, 9109420 and 33 more]; AKT3 [PMID 7637810, 9512493, 9736715, 10208883, 11406365, 12167717 and 22 more]; RPS6KB1 [PMID 7489717, 7545671, 8653792, 9218810, 9271440, 9427642 and 302 more].
AKT1 controls phosphorylation of CASP9 [PMID 9812896, 18840507, 25063029, 34705620]; FOXO1 [PMID 10102273, 10358075, 10358076, 11030146, 11237865, 11311120 and 94 more]; FOXO3 [PMID 10102273, 10358075, 10910908, 10995739, 11154281, 11875118 and 88 more]; FOXO4 [PMID 10102273, 10217147, 10358075, 11313479, 11896584, 12857750 and 25 more]; GSK3B [PMID 7980435, 8524413, 8985174, 9478990, 9582355, 9712142 and 357 more]; NOS3 [PMID 10376602, 10376603, 10671564, 10908731, 11029403, 11044445 and 113 more].
AKT2 controls phosphorylation of CASP9 [PMID 9812896]; FOXO1 [PMID 10102273, 10358075, 12114024, 12228231, 12857750, 15005655 and 8 more]; FOXO3 [PMID 10102273, 10358075, 11875118, 12857750, 14981546, 15005655 and 12 more]; FOXO4 [PMID 10102273, 10358075, 12857750, 15005655, 15987244, 16272144 and 5 more]; GSK3B [PMID 9478990, 9582355, 9712142, 12668767, 17478001, 17604717 and 3 more]; NOS3.
AKT3 controls phosphorylation of CASP9 [PMID 9812896]; FOXO1 [PMID 10102273, 10358075, 12114024, 12228231, 12857750, 15005655 and 8 more]; FOXO3 [PMID 10102273, 10358075, 11875118, 12857750, 14981546, 15005655 and 12 more]; FOXO4 [PMID 10102273, 10358075, 12857750, 15005655, 15987244, 16272144 and 5 more]; GSK3B [PMID 9478990, 12668767, 17478001, 17604717, 17988211, 18204489 and 1 more]; NOS3.
PDPK1 controls phosphorylation of AKT1 [PMID 7637810, 8524413, 8617294, 8978681, 9065430, 9094314 and 1399 more]; AKT2 [PMID 8524413, 8978681, 9065430, 9094314, 9109420, 9228007 and 27 more]; AKT3 [PMID 9512493, 10208883, 11406365, 12169433, 15456405, 15734146 and 16 more]; RPS6KB1 [PMID 7489717, 7545671, 9218810, 9271440, 9427642, 9445476 and 297 more]; RPS6KB2.
Found in complexes with one another: GNA11, GNB1, PTGER1 [PMID 15004227].
Found in complexes with one another: GNA14, GNB2, PTGER1.
Found in complexes with one another: GNAI1, GNB3, PTGER1 [PMID 14734786, 25733868].
Found in complexes with one another: GNAI2, GNB4, PTGER1.
Found in complexes with one another: GNAI3, GNB5, PTGER1.
Found in complexes with one another: GNAQ, GNGT1, PTGER1.
Found in complexes with one another: GNAT2, GNGT2, PTGER1.
Found in complexes with one another: GNA14, GNB1.
Found in complexes with one another: GNAI1, GNB1 [PMID 25733868].
Found in complexes with one another: GNAI2, GNB1 [PMID 16172123].
Found in complexes with one another: GNAI3, GNB1.
Found in complexes with one another: GNAQ, GNB1 [PMID 15004227].
Found in complexes with one another: GNAT2, GNB1.
Found in complexes with one another: GNB1, PIK3R5.
Found in complexes with one another: GNA11, GNB2.
Found in complexes with one another: GNAI1, GNB2 [PMID 25733868].
Found in complexes with one another: GNAI2, GNB2.
Found in complexes with one another: GNAI3, GNB2.
Found in complexes with one another: GNAQ, GNB2.
Found in complexes with one another: GNAT2, GNB2.
Found in complexes with one another: GNB2, PIK3R5.
Found in complexes with one another: GNA11, GNB3.
Found in complexes with one another: GNA14, GNB3.
Found in complexes with one another: GNAI2, GNB3 [PMID 14734786].
Found in complexes with one another: GNAI3, GNB3.
Found in complexes with one another: GNAQ, GNB3 [PMID 14734786].
Found in complexes with one another: GNAT2, GNB3.
Found in complexes with one another: GNB3, PIK3R5.
Found in complexes with one another: GNA11, GNB4.
Found in complexes with one another: GNA14, GNB4.
Found in complexes with one another: GNAI1, GNB4 [PMID 25733868].
Found in complexes with one another: GNAI3, GNB4.
Found in complexes with one another: GNAQ, GNB4.
Found in complexes with one another: GNAT2, GNB4.
Found in complexes with one another: GNB4, PIK3R5.
Found in complexes with one another: GNA11, GNB5.
Found in complexes with one another: GNA14, GNB5.
Found in complexes with one another: GNAI1, GNB5 [PMID 14734786, 25733868].
Found in complexes with one another: GNAI2, GNB5 [PMID 14734786].
Found in complexes with one another: GNAQ, GNB5 [PMID 14734786].
Found in complexes with one another: GNAT2, GNB5.
Found in complexes with one another: GNB5, PIK3R5.
Found in complexes with one another: GNA11, GNGT1.
Found in complexes with one another: GNA14, GNGT1.
Found in complexes with one another: GNAI1, GNGT1 [PMID 25733868].
Found in complexes with one another: GNAI2, GNGT1.
Found in complexes with one another: GNAI3, GNGT1.
Found in complexes with one another: GNAT2, GNGT1.
Found in complexes with one another: GNGT1, PIK3R5.
Found in complexes with one another: GNA11, GNGT2.
Found in complexes with one another: GNA14, GNGT2.
Found in complexes with one another: GNAI1, GNGT2 [PMID 14734786].
Found in complexes with one another: GNAI2, GNGT2 [PMID 14734786].
Found in complexes with one another: GNAI3, GNGT2.
Found in complexes with one another: GNAQ, GNGT2 [PMID 14734786].
Found in complexes with one another: GNGT2, PIK3R5.
Found in complexes with one another: INSR, IRS1, PIK3CA, PIK3R1 [PMID 10372961, 10508235, 11114738, 11604231, 11897402, 13678960 and 11 more].
Found in complexes with one another: INSR, IRS1, PIK3CB, PIK3R2 [PMID 10372961, 10508235, 11897402, 14681455, 15996891, 16307172 and 5 more].
Found in complexes with one another: INSR, IRS1, PIK3CA, PIK3R3 [PMID 14681455, 20379207, 22402981, 24587488].
Found in complexes with one another: PIK3CA, PIK3R2 [PMID 10372961, 10508235, 14681455, 15996891, 16307172, 16621671 and 4 more].
Found in complexes with one another: PIK3CB, PIK3R1 [PMID 10372961, 10508235, 11114738, 13678960, 14681455, 15689573 and 7 more].
Found in complexes with one another: PIK3CB, PIK3R3 [PMID 14681455, 20379207, 24587488, 26140278].
Found in complexes with one another: FOXO1, YWHAZ.
Found in complexes with one another: FOXO3, YWHAZ [PMID 10102273, 11864996, 14681455, 21621563].
Found in complexes with one another: FOXO4, YWHAZ.

Genes (36): AKT1, AKT2, AKT3, CASP9, FOXO1, FOXO3, FOXO4, GNA11, GNA14, GNAI1, GNAI2, GNAI3, GNAQ, GNAT2, GNB1, GNB2, GNB3, GNB4, GNB5, GNGT1, GNGT2, GSK3B, INSR, IRS1, NOS3, PDPK1, PIK3CA, PIK3CB, PIK3R1, PIK3R2, PIK3R3, PIK3R5, PTGER1, RPS6KB1, RPS6KB2, YWHAZ
Small molecules (1): GTP(4-)

Pathway: PI3 kinase pathway